PCL7 (SGD:S000001312)
GO-CAM causal activity model. Organism: Saccharomyces cerevisiae S288C.

Annotated activities:
- PCL7 has cyclin-dependent protein serine/threonine kinase regulator activity [PMID 12407105]
- PCL7 acts in regulation of glycogen catabolic process [PMID 11602261]
- PCL7 acts in regulation of glycogen biosynthetic process [PMID 11602261]
- PCL7 acts in regulation of protein stability [PMID 16611745]
Other statements:
- PCL7 (located in nucleus) [PMID 16611745]
- PCL7 (part of cyclin-dependent protein kinase holoenzyme complex) [PMID 16611745]